Regulon: HrcA regulon
Organism: Anoxybacillus flavithermus WK1
Source: RegPrecise 3
Regulator type: Transcription factor
Regulation mode: repressor
Size: 5 genes in 2 operons
Method: comparative genomics reconstruction; positions are relative to the first gene's start codon
Biological process: Heat shock response
Effector: Heat shock
Regulator family: HrcA
Regulator locus tag: Aflv_0833
Regulog: HrcA - Bacillales

Regulated operons:
Operon hrcA-grpE-dnaK
  Site: TTAGCACTCGCTTTGTTAGAGTGCTAA at -42 (score 7.4)
  hrcA (Aflv_0833): Heat-inducible transcription repressor HrcA
  grpE (Aflv_0834): Heat shock protein GrpE
  dnaK (Aflv_0835): Chaperone protein DnaK
Operon groES-groEL
  Site: TTAGCACTCGACCGTAATGAGTGCTAA at -64 (score 7.5)
  groES (Aflv_0211): Co-chaperonin GroES (HSP10 family)
  groEL (Aflv_0212): Chaperonin GroEL (HSP60 family)
